Caption: The two-phase model of parasite clearance in An. gambiae. In the first wave, or early phase of parasite killing, complement-like components (including TEP1) circulating in the mosquito hemolymph bind to ookinetes in a response ultimately leading to parasite killing. Surviving parasites are later subjected to a second wave, or late phase, of immune responses that act on the developing oocyst and are triggered by epithelial damage produced by ookinete invasion of the midgut. Central to this response, mosquito blood cells (hemocytes) undergo differentiation, a process that requires LL3 and genes of the STAT pathway. Additional cellular and humoral responses are likely to influence oocyst survival. Gr, granulocyte; Oe, oenocytoid; Pr, prohemocyte.
Paper: Hemocyte differentiation mediates the mosquito late-phase immune response against Plasmodium in Anopheles gambiae. Ryan C. Smith, et al. Proc Natl Acad Sci U S A. 2015 Jun 30;112(26):E3412-E3420. PMC4491748, F7
Pathway figure: The two-phase model of parasite clearance in An
